Curated chemical-gene interactions, Comparative Toxicogenomics Database
Organism: Homo sapiens

The compound results in decreased phosphorylation of protein:
- AKT1, RPS6 (PMID 26853465)

The compound results in increased expression of protein modified form:
- MAP1LC3B (PMID 26853465)

The compound affects the expression of protein:
- SQSTM1 (PMID 26853465)

The compound results in decreased expression of protein:
- SREBF1 (PMID 26853465)

Interactions in context:
- the compound affects the reaction [bafilomycin A1 results in increased cleavage of BID protein] (PMID 26853465)
- the compound inhibits the reaction [bafilomycin A1 results in increased expression of BNIP3 protein] (PMID 26853465)
- the compound inhibits the reaction [Chloroquine results in increased expression of BNIP3 protein] (PMID 26853465)
- [aloxistatin co-treated with pepstatin] inhibits the reaction [[the compound co-treated with Chloroquine] results in increased activity of CASP3 protein] (PMID 26853465)
- CA 074 methyl ester inhibits the reaction [[the compound co-treated with Chloroquine] results in increased activity of CASP3 protein] (PMID 26853465)
- the compound affects the reaction [bafilomycin A1 results in increased cleavage of CASP3 protein] (PMID 26853465)
- [the compound co-treated with Chloroquine] results in increased activity of CASP3 protein (PMID 26853465)
- bafilomycin A1 promotes the reaction [the compound results in increased expression of MAP1LC3B protein modified form] (PMID 26853465)

Effects on cell and tissue processes:
- ATG14 protein affects the reaction [the compound results in increased cell death], in Urinary Bladder, Cell Line, Tumor (PMID 26853465)
- ATG7 protein affects the reaction [the compound results in increased cell death], in Urinary Bladder, Cell Line, Tumor (PMID 26853465)
- BID protein affects the reaction [[the compound co-treated with Chloroquine] results in increased cell death], in Urinary Bladder, Cell Line, Tumor (PMID 26853465)
- CA 074 methyl ester inhibits the reaction [[the compound co-treated with Chloroquine] results in increased cell death], in Urinary Bladder, Cell Line, Tumor (PMID 26853465)
- Cholesterol inhibits the reaction [[the compound co-treated with Chloroquine] results in increased cell death], in Urinary Bladder, Cell Line, Tumor (PMID 26853465)
- CTSB protein affects the reaction [[the compound co-treated with Chloroquine] results in increased cell death], in Urinary Bladder, Cell Line, Tumor (PMID 26853465)
- Oleic Acid inhibits the reaction [the compound results in increased cell death], in Urinary Bladder, Cell Line, Tumor (PMID 26853465)
- PIK3C3 protein affects the reaction [the compound results in increased cell death], in Urinary Bladder, Cell Line, Tumor (PMID 26853465)
- ULK1 protein affects the reaction [the compound results in increased cell death], in Urinary Bladder, Cell Line, Tumor (PMID 26853465)
- the compound affects the reaction [Chloroquine results in increased cell death], in Urinary Bladder, Cell Line, Tumor (PMID 26853465)
- [the compound co-treated with Chloroquine] results in increased cell death, in Urinary Bladder, Cell Line, Tumor (PMID 26853465)
- the compound inhibits the reaction [bafilomycin A1 results in increased cell death], in Urinary Bladder, Cell Line, Tumor (PMID 26853465)
- the compound results in increased cell death, in Urinary Bladder, Cell Line, Tumor (PMID 26853465)
- the compound results in decreased cell population proliferation, in Urinary Bladder, Cell Line, Tumor (PMID 26853465)

Compound: vistusertib (MeSH C585537)
